Lipopolysaccharide 1,6-galactosyltransferase (rfaB, b3628, UniProt P27127); also called UDP-D-galactose--(Glucosyl)lipopolysaccharide-alpha-1,3-D-galactosyltransferase

Organism: Escherichia coli K-12 MG1655
EC: 2.4.1.-
General function: Involved in biosynthetic process
Specific function: Adds a galactose goup to a glucose group of LPS

Reactions:
glucosyl-inner core oligosaccharide lipid A + UDP-Glucose => galactosyl-glucosyl-inner core oligosaccharide lipid A + Hydrogen ion + Uridine 5'-diphosphate

Pathways:
Lipopolysaccharide biosynthesis (PW000831); lipopolysaccharide biosynthesis II (PW001905); lipopolysaccharide biosynthesis III (PW002059); Lipopolysaccharide biosynthesis (ec00540)

Metabolites:
galactosyl-glucosyl-(heptosyl)3-Kdo2-lipid A-bisphosphate; Galactosyl-glucosyl-heptosyl3-KDO2-lipid A-bisphosphate; glucosyl-(heptosyl)3-Kdo2-lipid A-bisphosphate; Glucosyl-heptosyl3-KDO2-lipid A-bisphosphate; Hydrogen ion; UDP-Glucose; UDP-α-D-galactose; Uridine 5'-diphosphate; Uridine diphosphategalactose

Gene Ontology:
Process: biosynthetic process; metabolic process

References:
PMID 9278503, PMID 16738553, PMID 1624461, PMID 8041620